Pathway figure: Relationships between gut microbiota, gut microbiota-associated metabolites, and EGFR/VEGFR/KRAS pathways
Paper: Modulation of gut microbiota in targeted cancer therapy: insights on the EGFR/VEGF/KRAS pathways. Li Gong, et al. Cancer Biol Med. 2024 Dec 15;21(12). PMC11745089, F2
Candidate Homo sapiens genes, from OCR of the figure and alias matching: BAS, EGF, EGFR, NRP1, MTOR, SP1, NEB

Caption: Relationships between gut microbiota, gut microbiota-associated metabolites, and EGFR/VEGFR/KRAS pathways. (A) Gut microbiota and gut microbiota-associated metabolites. (B) The bacteria produce special products. *SCFAs-producing bacteria include Bacteroides, Bifidobacterium, Clostridium, Lactobacillus, Prevotella, Propionibacterium, Faecalibacterium, Oscillospira, Ruminococcaceae, Eubacterium, and Coriobacteriaceae. **SCFAs primarily include butyrate and propionate. ***Gram-negative bacteria, especially Enterobacteriaceae and Escherichia coli. (C) The products regulate the EGFR/VEGFR/KRAS pathways. (1) UDCA downregulates EGFR expression and inhibits the PI3K/AKT pathway, thereby inducing apoptosis in tumor cells. Additionally, UDCA supresses EMT in tumor cells by inhibiting the EGF-EGFR pathway. (2) Butyrate reduces the expression of VEGF and NRP-1 by inhibiting the transactivation of Sp1 in tumor cells, which subsequently suppresses angiogenesis. Furthermore, butyrate enhances the production of ROS, leading to the inhibition of the PI3K/AKT/mTOR signaling pathway and ultimately resulting in autophagy of tumor cells. (3) Propionate inhibits the mTOR signaling pathway, contributing to autophagy in tumor cells. (4) DCA stimulates the production and release of EGF, disrupts membrane structure to upregulate EGFR activity, and activates the PI3K/AKT/mTOR pathway in tumor cells, promoting proliferation and invasiveness. DCA additionally increases the expression of VEGF mRNA in tumor cells, further enhancing angiogenesis. (5) TMAO enhances the production and secretion of VEGF from tumor cells, promoting tumor angiogenesis; the activation of NF-κB signaling by TMAO may contribute to these effects. (6) Fusobacterium nucleatum promotes EMT through the activation of the EGFR signaling pathway in tumor cells, including the downstream effector kinases AKT and ERK. (7) LPS upregulates the expression of VEGFR by enhancing NF-κB binding to the VEGFR promoter in endothelial cells, promoting tumor angiogenesis. LPS also induces the activation of the PI3K/AKT/mTOR pathway in tumor cells through increased phosphorylation, thereby enhancing the invasive ability. BAs, bile acids; DCA, deoxycholic acid; UDCA, ursodeoxycholic acid; TMAO, trimethylamine n-oxide; LPS, lipopolysaccharide; FadA, Fusobacterium nucleatum adhesin A; ROS, reactive oxygen species; EGF, epidermal growth factor; EGFR, epidermal growth factor receptor; VEGF, vascular endothelial growth factor; VEGFR, vascular endothelial growth factor receptor; SCFAs, short-chain fatty acids; EMT, epithelial-mesenchymal transition; NRP-1, neuropilin-1; NF-κB, nuclear factor-κB; Sp1, specificity protein 1; AKT, protein kinase B; ERK, extracellular signal-regulated kinase; P, phosphorylation
